2-hydroxyphytanic acid
Homo sapiens, Comparative Toxicogenomics Database, MeSH C002585

2-hydroxyphytanic acid binds to protein:
- RXRA, RXRB, RXRG (PMID 23843199)
